N-Demethylansamitocin P-3
KEGG compound C20138
Also called: N-Demethyl-AP-3; PND-3

## Properties
* Formula: C31H41ClN2O9
* Exact mass: 620.2501
* Mol weight: 621.12

## Reactions
* N-Demethyl-desepoxyansamitocin P-3 <=> N-Demethylansamitocin P-3 (R09855)
* S-Adenosyl-L-methionine + N-Demethylansamitocin P-3 <=> S-Adenosyl-L-homocysteine + Ansamitocin P-3 (R09856, EC 2.1.1.-)
* UDP-glucose + N-Demethylansamitocin P-3 <=> UDP + Ansamitocinoside P-3 (R09857, EC 2.4.1.-)

## Pathways
* Biosynthesis of ansamycins (map01051)
* Biosynthesis of secondary metabolites (map01110)

## Classification
* Lipids > PK  Polyketides > PK05 Ansamycins and related polyketides

## Cross-references
* PubChem: 135626598
* ChEBI: 138857
* KNApSAcK: C00018394
